Protein: Nfya (nuclear transcription factor-Y alpha)
Species: Mus musculus
Database: PhosphoSitePlus regulatory sites
Protein type: DNA-binding; Transcription factor
UniProt: P23708

Modified sites with a known effect (6):
- K283 acetylation: KRRQARAkLEAEGKI | domain CBFB_NFYA | process: cell growth, induced; transcription, induced | PMID 18815279
- K283 ubiquitylation: KRRQARAkLEAEGKI | domain CBFB_NFYA | function: protein degradation | process: cell growth, inhibited; transcription, inhibited | PMID 18815279
- K289 acetylation: AKLEAEGkIPKERRK | domain CBFB_NFYA | process: cell growth, induced; transcription, induced | PMID 18815279
- K289 ubiquitylation: AKLEAEGkIPKERRK | domain CBFB_NFYA | function: protein degradation | process: cell growth, inhibited; transcription, inhibited | PMID 18815279
- K292 ubiquitylation: EAEGKIPkERRKYLH | domain CBFB_NFYA | function: protein degradation | process: cell growth, inhibited; transcription, inhibited | PMID 18815279
- K296 ubiquitylation: KIPKERRkYLHESRH | domain CBFB_NFYA | function: protein degradation | process: cell growth, inhibited; transcription, inhibited | PMID 18815279
